Organism: Homo sapiens
Type: transporter
Location: Membrane; Multi-pass membrane protein
General function: Involved in bile acid:sodium symporter activity
Specific function: Plays a critical role in the sodium-dependent reabsorption of bile acids from the lumen of the small intestine. Plays a key role in cholesterol metabolism
Domains: SBF (PF01758)

Associated metabolites:
Sodium; Taurocholic acid (PMID 11447228, 12399219, 12475240, 14610227, 9458785, 10101301, 12092825, 10984521, 11093941); 1beta-Hydroxycholic acid (PMID 11447228); 3b-Hydroxy-5-cholenoic acid (PMID 11447228); 3b,4b,7a,12a-Tetrahydroxy-5b-cholanoic acid (PMID 11447228); 3alpha,7alpha,12beta-Trihydroxy-5beta-cholanoic acid (PMID 11447228); 2b,3a,7a,12a-Tetrahydroxy-5b-cholanoic acid (PMID 11447228); 3a,4b,7a-Trihydroxy-5b-cholanoic acid (PMID 11447228); 1b,3a,12a-Trihydroxy-5b-cholanoic acid (PMID 11447228); 12-Ketodeoxycholic acid (PMID 11447228); 3a,4b,12a-Trihydroxy-5b-cholanoic acid (PMID 11447228); 3a,7a,12a,19-Tetrahydroxy-5b-cholanoic acid (PMID 11447228); 3b,12a-Dihydroxy-5a-cholanoic acid (PMID 11447228); 3alpha,7alpha-Dihydroxycoprostanic acid (PMID 11447228); 3b,7a-Dihydroxy-5b-cholanoic acid (PMID 11447228); 3a,6a,7b-Trihydroxy-5b-cholanoic acid (PMID 11447228); 3a,6b,7b,12a-Tetrahydroxy-5b-cholanoic acid (PMID 11447228); 1,3,12-Trihydroxycholan-24-oic acid (PMID 11447228); 3b,7a,12a-Trihydroxy-5a-Cholanoic acid (PMID 11447228); 3a,6b,7b,12b-Tetrahydroxy-5b-cholanoic acid (PMID 11447228); Allolithocholic acid (PMID 11447228); 3a,7a-Dihydroxycholanoic acid (PMID 11447228); 12a-Hydroxy-3-oxocholadienic acid (PMID 11447228); 3a,7b,12b-Trihydroxy-5b-cholanoic acid (PMID 11447228); 7-Ketodeoxycholic acid (PMID 11447228); 3b,7b,12a-Trihydroxy-5b-cholanoic acid (PMID 11447228); 3a,6b,7a,12a-Tetrahydroxy-5b-cholanoic acid (PMID 11447228); 3,7-Dihydroxy-12-oxocholanoic acid (PMID 11447228); 2b,3a,7a-Trihydroxy-5b-cholanoic acid (PMID 11447228); 3a,12b-Dihydroxy-5b-cholanoic acid (PMID 11447228); 1b,3a,7a-Trihydroxy-5b-cholanoic acid (PMID 11447228); 3a,6b,7b-Trihydroxy-5b-cholanoic acid (PMID 11447228); 3b,7a,12a-Trihydroxy-5b-cholanoic acid (PMID 11447228); 3b,7b,12a-Trihydroxy-5a-Cholanoic acid (PMID 11447228); 3a,7b,12a-Trihydroxy-5a-Cholanoic acid (PMID 11447228); 1,3,7,12-Tetrahydroxycholan-24-oic acid (PMID 11447228); 3a,4b,7a,12a-Tetrahydroxy-5b-cholanoic acid (PMID 11447228); 3b,12a-Dihydroxy-5b-cholanoic acid (PMID 11447228); 7a,12a-Dihydroxy-3-oxo-4-cholenoic acid (PMID 11447228); 7-Hydroxy-3-oxocholanoic acid (PMID 11447228); Nutriacholic acid (PMID 11447228); 3-Oxo-4,6-choladienoic acid (PMID 11447228); Allodeoxycholic acid (PMID 11447228); 3-Oxocholic acid (PMID 11447228); 7alpha-Hydroxy-3-oxo-5beta-cholan-24-oic acid (PMID 11447228); Allocholic acid (PMID 11447228); alpha-Muricholic acid (PMID 11447228); Allochenodeoxycholic acid (PMID 11447228); Chenodeoxycholic acid (PMID 11447228); 6a,12a-Dihydroxylithocholic acid (PMID 11447228); Chenodeoxycholic acid disulfate (PMID 11447228); Coprocholic acid (PMID 11447228); Cholic acid (PMID 11447228, 11438506, 9458785, 10101301, 12092825, 11093941); Deoxycholic acid (PMID 11447228, 9458785, 10101301, 12092825); Deoxycholic acid disulfate (PMID 11447228); Isohyodeoxycholic acid (PMID 11447228); Isoursodeoxycholic acid (PMID 11447228); Isoallolithocholic acid (PMID 11447228); Isolithocholic acid (PMID 11447228); Hyodeoxycholic acid (PMID 11447228); Hyocholic acid (PMID 11447228); Lithocholic acid (PMID 11447228); Murocholic acid (PMID 11447228); Muricholic acid (PMID 11447228); Sulfolithocholic acid (PMID 11447228); Ursocholic acid (PMID 11447228); Ursodeoxycholic acid (PMID 11447228); 4a-Carboxy-4b-methyl-5a-cholesta-8,24-dien-3b-ol (PMID 11447228); Bisnorcholic acid (PMID 11447228); Trihydroxycoprostanoic acid (PMID 11447228); Varanic acid (PMID 11447228); 7-Sulfocholic acid (PMID 11447228); (3a,5b,7a)-23-Carboxy-7-hydroxy-24-norcholan-3-yl-b-D-Glucopyranosiduronic acid (PMID 11447228); 12b-Hydroxy-5b-cholanoic acid (PMID 11447228); 7b,12a-Dihydroxycholanoic acid (PMID 11447228); 7a,12b-dihydroxy-5b-Cholan-24-oic acid (PMID 11447228); 7a-Hydroxy-5b-cholanic acid (PMID 11447228); Glycochenodeoxycholate-3-sulfate (PMID 11447228); 3-Sulfodeoxycholic acid (PMID 11447228); Chenodeoxycholic acid sulfate (PMID 11447228); Isodeoxycholic acid (PMID 11447228); 3beta,12beta-Dihydroxy-5beta-cholanoic acid (PMID 11447228); Chenodeoxycholic acid 3-sulfate (PMID 11447228); Ursodeoxycholic acid 3-sulfate (PMID 11447228); Chenodeoxyglycocholic acid (PMID 11447228)

Gene Ontology:
Component: integral to membrane; intrinsic to membrane; membrane part; membrane; cell part
Function: organic acid transmembrane transporter activity; organic acid:sodium symporter activity; substrate-specific transmembrane transporter activity; transmembrane transporter activity; bile acid:sodium symporter activity; transporter activity
Process: anion transport; cation transport; organic anion transport; monovalent inorganic cation transport; sodium ion transport; ion transport; establishment of localization; transport

References:
PMID 15489334, PMID 15057823, PMID 7592981, PMID 9109432, PMID 12364586, PMID 15350125, PMID 11742882, PMID 11589382

Protein: Ileal sodium/bile acid cotransporter (gene SLC10A2, UniProt Q12908, HMDBP02461, locus 13q33); also called ASBT, Apical sodium-dependent bile acid transporter, IBAT, ISBT, Ileal Na(+)/bile acid cotransporter, Ileal sodium-dependent bile acid transporter, Na(+)-dependent ileal bile acid transporter, Sodium/taurocholate cotransporting polypeptide, ileal, Solute carrier family 10 member 2